2,6-dichloro-p-hydroquinone 1,2-dioxygenase
KEGG ortholog K15242
Symbol: pcpA
EC: 1.13.11.-

Reactions catalysed
* 2,6-Dichlorohydroquinone + Oxygen + H2O <=> 2-Chloromaleylacetate + Hydrochloric acid (R05408)

Pathways
* Chlorocyclohexane and chlorobenzene degradation (map00361)
* Metabolic pathways (map01100)
* Microbial metabolism in diverse environments (map01120)
* Degradation of aromatic compounds (map01220)

Cross-references
* COG: COG0364
* GO: 0018574

References
* Cai M and Xun L. Organization and regulation of pentachlorophenol-degrading genes in Sphingobium chlorophenolicum ATCC 39723. J Bacteriol 184:4672-80 (2002) doi:10.1128/JB.184.17.4672-4680.2002
